Fatty acid biosynthesis in Brucella suis biovar 1 (strain 1330)

Class: Lipid metabolism

Member: Acyl carrier protein AcpP, gene acpP (BR0459), UniProt P63438
  Location: Cytoplasm
  Function: Carrier of the growing fatty acid chain in fatty acid biosynthesis.
  Evidence for the pathway: by sequence model
Member: 3-hydroxydecanoyl-[acyl-carrier-protein] dehydratase, gene fabA (BR2173), UniProt P64104, EC 4.2.1.59, 5.3.3.14
  a (3R)-hydroxyacyl-[ACP] = a (2E)-enoyl-[ACP] + H2O [RHEA:13097]
  (3R)-hydroxydecanoyl-[ACP] = (2E)-decenoyl-[ACP] + H2O [RHEA:41860]
  (2E)-decenoyl-[ACP] = (3Z)-decenoyl-[ACP] [RHEA:23568]
  Location: Cytoplasm
  Evidence for the pathway: by sequence model
Member: Beta-ketoacyl-[acyl-carrier-protein] synthase III, gene fabH (BR0777), UniProt Q8G1E0, EC 2.3.1.180
  malonyl-[ACP] + acetyl-CoA + H(+) = 3-oxobutanoyl-[ACP] + CO2 + CoA [RHEA:12080]
  Location: Cytoplasm
  Function: Catalyzes the condensation reaction of fatty acid synthesis by the addition to an acyl acceptor of two carbons from malonyl-ACP. Catalyzes the first condensation reaction which initiates fatty acid synthesis and may therefore play a role in governing the total rate of fatty acid production. Possesses both acetoacetyl-ACP synthase and acetyl transacylase activities. Its substrate specificity determines the biosynthesis of branched-chain and/or straight-chain of fatty acids.
  Evidence for the pathway: by sequence model
